adelmidrol
Mus musculus, Comparative Toxicogenomics Database, MeSH C552602

Interactions in context:
- adelmidrol inhibits the reaction [dinitrobenzenesulfonic acid results in increased expression of BAX protein] (PMID 27625036)
- adelmidrol inhibits the reaction [dinitrobenzenesulfonic acid results in decreased expression of BCL2 protein] (PMID 27625036)
- adelmidrol inhibits the reaction [dinitrobenzenesulfonic acid results in increased expression of ICAM1 protein] (PMID 27625036)
- adelmidrol inhibits the reaction [dinitrobenzenesulfonic acid results in increased expression of IL1B protein] (PMID 27625036)
- adelmidrol inhibits the reaction [dinitrobenzenesulfonic acid results in increased phosphorylation of MAPK1 protein] (PMID 27625036)
- adelmidrol inhibits the reaction [dinitrobenzenesulfonic acid results in increased phosphorylation of MAPK3 protein] (PMID 27625036)
- adelmidrol inhibits the reaction [dinitrobenzenesulfonic acid results in increased activity of MPO protein] (PMID 27625036)
- adelmidrol inhibits the reaction [dinitrobenzenesulfonic acid results in decreased expression of NFKBIA protein] (PMID 27625036)
- adelmidrol inhibits the reaction [dinitrobenzenesulfonic acid results in increased expression of PTGS2 protein] (PMID 27625036)
- adelmidrol inhibits the reaction [dinitrobenzenesulfonic acid results in increased expression of RELA protein] (PMID 27625036)
- adelmidrol inhibits the reaction [dinitrobenzenesulfonic acid results in increased expression of SELP protein] (PMID 27625036)
- adelmidrol inhibits the reaction [dinitrobenzenesulfonic acid results in increased expression of TNF protein] (PMID 27625036)

Effects on cell and tissue processes:
- adelmidrol inhibits the reaction [dinitrobenzenesulfonic acid results in increased leukocyte migration involved in inflammatory response], in Colon (PMID 27625036)
- adelmidrol inhibits the reaction [[SR 144528 co-treated with dinitrobenzenesulfonic acid] results in increased leukocyte migration involved in inflammatory response], in Colon (PMID 27625036)
- adelmidrol inhibits the reaction [[dinitrobenzenesulfonic acid affects lipid catabolic process] which results in increased abundance of Malondialdehyde], in Colon (PMID 27625036)
- adelmidrol inhibits the reaction [[dinitrobenzenesulfonic acid affects protein modification process] which results in increased abundance of 3-nitrotyrosine], in Colon (PMID 27625036)
- adelmidrol inhibits the reaction [[dinitrobenzenesulfonic acid affects protein poly-ADP-ribosylation] which results in increased abundance of Poly Adenosine Diphosphate Ribose], in Colon (PMID 27625036)
